Relations of Homo sapiens TXNP6 in Comparative Toxicogenomics Database, through Pathway Commons

TXNP6 is affected by S-(1,2-dichlorovinyl)-L-cysteine [PMID 35811015]; lipopolysaccharide [PMID 35811015].